Type: protein
Organism: Homo sapiens

Curated causal relations that act on it:
1. PAMPs (stimulus) up-regulates the activity of [this protein] by binding.
  Evidence (PMID 11907111; in vitro): H-ficolin binds to PSA, a polysaccharide produced by Aerococcus viridans. C4 was activated by H-ficolin preparations bound to PSA which had been coated on ELISA plates.

Regulated entity: FCN2
Identifier: Q15485
Protein name: Ficolin-2